PTP4A1 (Homo sapiens): relations recorded in Comparative Toxicogenomics Database
This database curates links between chemicals and genes. Its gene-to-gene pairs are inferred by rule, often only because both genes are linked to the same chemical, so the cited papers may not show a direct effect.

PTP4A1 has its expression controlled by INS [PMID 28628672].
PTP4A1 is affected by (+)-catechin [PMID 24763279]; (-)-demecolcine [PMID 23649840]; (-)-epigallocatechin 3-gallate [PMID 22079256]; (S)-colchicine [PMID 24211769]; 17beta-estradiol [PMID 19146866, 22574217, 31614463]; 2,2',4,4'-Tetrabromodiphenyl ether [PMID 19095052]; 3-isobutyl-1-methyl-7H-xanthine [PMID 28628672]; 4,4'-sulfonyldiphenol [PMID 28628672]; 4-(ethoxymethylene)-2-phenyloxazol-5-one [PMID 23999411]; 8-Br-cAMP [PMID 22079614]; Arsenic [PMID 25304211, 36861143]; Enterolactone [PMID 19167446]; FR900359 [PMID 37730182]; Lactic Acid [PMID 30851411]; N(alpha)-methyl-L-tryptophan [PMID 31054353]; N,N,N',N'-tetrakis(2-pyridylmethyl)ethylenediamine [PMID 12756304]; N-methyl-N'-nitro-N-nitrosoguanidine [PMID 12634122]; Vitamin E [PMID 19244175]; acetylsalicylic acid [PMID 14976132]; acrylamide [PMID 28959563, 32763439]; adenine [PMID 24211769]; aflatoxin B1 [PMID 27153756]; arachidonic acid [PMID 16704987]; benzo[a]pyrene [PMID 20064835, 21569818]; benzo[a]pyrene diol epoxide I [PMID 19150397].
PTP4A1 is affected by bisphenol A [PMID 21786754, 28628672, 30903817]; butanal [PMID 26079696]; cadmium dichloride [PMID 12634122]; calcitriol [PMID 16002434]; carbamazepine [PMID 25979313]; cisplatin [PMID 21858171, 24211769, 27594783]; cosmetic [PMID 33325755]; coumestrol [PMID 19167446]; cycloheximide [PMID 19146866]; dexamethasone [PMID 19146866, 25047013, 28628672]; dichromium trioxide [PMID 12634122]; ethyl methanesulfonate [PMID 23649840]; flame retardant [PMID 33325755]; formaldehyde [PMID 23649840]; indometacin [PMID 28628672]; irinotecan [PMID 18927307]; lead diacetate [PMID 12634122]; leflunomide [PMID 28988120]; medroxyprogesterone acetate [PMID 19146866]; methyl methanesulfonate [PMID 23649840, 26011545]; methylmercury chloride [PMID 28001369]; nickel atom [PMID 24768652, 25583101]; ochratoxin A [PMID 30559759]; paracetamol [PMID 21420995]; perfluorooctanoic acid [PMID 33325755].
PTP4A1 is affected by pesticide [PMID 28396702]; phytoestrogen [PMID 33325755]; piroxicam [PMID 21858171]; plasticiser [PMID 33325755]; potassium chromate [PMID 22079256]; sodium arsenite [PMID 12634122, 12760830, 29361514, 33939924, 34032870]; sunitinib [PMID 31533062]; tert-butyl hydroperoxide [PMID 15336504]; theophylline [PMID 16083514]; torcetrapib [PMID 23228038]; triacsin C [PMID 16704987]; valproic acid [PMID 17292431, 17963808, 25979313, 29154799].
PTP4A1 is in a complex with CAPRIN1.